Curated chemical-gene interactions, Comparative Toxicogenomics Database
Organism: Mus musculus

The compound results in decreased expression of mRNA:
- Bglap, Col1a1, Wnt10b (PMID 12021203)

The compound results in increased expression of mRNA:
- Cebpa, Lpl (PMID 12021203)

Interactions in context:
- the compound inhibits the reaction [Ibuprofen results in decreased expression of BACE1 mRNA] (PMID 16407166)
- the compound promotes the reaction [[Dexamethasone co-treated with INS protein co-treated with 1-Methyl-3-isobutylxanthine] results in increased expression of FABP4 mRNA] (PMID 15273253)

Effects on cell and tissue processes:
- the compound results in decreased cell differentiation, in Osteoblasts, Bone Marrow Cells, Cell Line (PMID 12021203)
- the compound promotes the reaction [[Dexamethasone co-treated with INS protein co-treated with 1-Methyl-3-isobutylxanthine] results in increased positive regulation of fat cell differentiation], in 3T3-L1 Cells (PMID 15273253)
- the compound promotes the reaction [[Dexamethasone co-treated with INS protein co-treated with 1-Methyl-3-isobutylxanthine] results in increased positive regulation of lipid storage], in 3T3-L1 Cells (PMID 15273253)

Compound: GW0072 (MeSH C119543)
